SynGO synapse annotation of Syt3
GO-CAM causal activity model. Organism: Mus musculus.
Rationale: Figure 1C: Syt3 is predominantly in dendrites in hippocampal neurons transfected with GFP and immunostained with MAP2 to mark dendrites (MAP2-positive) or axons (GFP-positive/MAP2-negative). Figure 1D: Syt3 localizes to synapses marked by synaptophysin and PSD95 (top) or GluA1 (bottom) in hippocampal cultures. Figure S1I-J: In subcellular fractions, Syt3 is associated with synaptosomal plasma membranes and not with synaptic vesicles. Immuno-organelle isolation of synaptic vesicles with antibodies to Syt1 or Syb2 further confirmed that Syt3 is not present on synaptic vesicles. Figure 1E-F: Synaptosomes form in such a way that the presynaptic terminal seals, trapping synaptic vesicles and other presynaptic components inside, whereas the postsynaptic membrane does not reseal. Trypsin cleavage assay of synaptosomes (PMID: 23622064) can be used to deduce whether exposure to trypsin cleaves the protein of interest based on its localization in either the presynapse or postsynapse. The current experiment shows that postsynaptic proteins, including Syt3, are cleaved upon trypsin treatment whereas presynaptic proteins are protected indicative of a postsynaptic localization of SYT3. The antibody against SYT3 was verified in a SYT3 KO mice (Figure 1A).. Experimental description: Hippocampi from P0 mouse brains were used for the immunostaining and synaptosomal preparation experiments. Antibodies used including species and catalogue number was rabbit Syt3 105133 (Synaptic Systems) and mouse Syt3 N278/19 (NeuroMab).
Gene products: Syt3

Annotated activities:
1. activity of Syt3 [cell fractionation, cell-based assay, confocal microscopy, immunodetection assay, qualitative western immunoblotting: PMID 30545844]
   occurs in: postsynapse (part of hippocampal formation) [PMID 30545844]